Reaction: Adenosine + Oxygen <=> 5'-Dehydroadenosine + Hydrogen peroxide
KEGG reaction R05696

Equation
Adenosine + Oxygen <=> 5'-Dehydroadenosine + Hydrogen peroxide

Compounds
  Oxygen (C00007, O2)
  Hydrogen peroxide (C00027, H2O2)
  Adenosine (C00212, C10H13N5O4)
  5'-Dehydroadenosine (C11500, C10H11N5O4)

Substrate-product pairs
  Adenosine / 5'-Dehydroadenosine (RC00450)
  Oxygen / Hydrogen peroxide (RC02755)

Enzymes
  nucleoside oxidase (H2O2-forming) (EC 1.1.3.39)

Comment
  subsequently R05697

Cross-references
  RHEA: 18188
